A biochemical reaction

[Equation]
Nicotinamide D-ribonucleotide + Diphosphate <=> Nicotinamide + 5-Phospho-alpha-D-ribose 1-diphosphate

[Compounds]
- Diphosphate (C00013, H4P2O7)
- 5-Phospho-alpha-D-ribose 1-diphosphate (C00119, C5H13O14P3)
- Nicotinamide (C00153, C6H6N2O)
- Nicotinamide D-ribonucleotide (C00455, C11H15N2O8P)

[Substrate-product pairs]
- Nicotinamide / Nicotinamide D-ribonucleotide (RC00033)

[Pathways]
- Nicotinate and nicotinamide metabolism (map00760)
- Metabolic pathways (map01100)

This reaction is nicotinamide-D-ribonucleotide:diphosphate phospho-alpha-D-ribosyltransferase.
KEGG reaction R01271

[Enzymes]
- nicotinamide phosphoribosyltransferase (EC 2.4.2.12)

[Orthologs]
- nicotinamide phosphoribosyltransferase (NAMPT, K03462): human NAMPT

[Cross-references]
- RHEA: 16152
